MNXR205220: reaction in the MetaNetX namespace

Reaction: GDP + (S)-ureidoglycolate = beta-D-fructose + GDP-L-fucose
Not balanced or not checked.

The same reaction in each source database:
- VMH HMR_0897: GDP-L-fucose(2-) + V3Fuc-nLc6Cer => GDP + V3Fuc,III3Fuc-nLc6Cer ((Gal)3 (Glc)1 (GlcNAc)2 (LFuc)2 (Cer)1)
